A lipid-related gene of Homo sapiens (LIPID MAPS Proteome Database).

EC Number: 2.7.1.22
Summary: Nicotinamide adenine dinucleotide (NAD+) is essential for life in all organisms, both as a coenzyme for oxidoreductases and as a source of ADP-ribosyl groups used in various reactions. Nicotinic acid and nicotinamide, collectively known as niacin, are the vitamin precursors of NAD+. Nicotinamide riboside kinases, such as NRK1, function to synthesize NAD+ through nicotinamide mononucleotide using nicotinamide riboside as the precursor (Bieganowski and Brenner, 2004 [PubMed 15137942]).[supplied by OMIM, Mar 2008]
Biophysicochemical Properties: Kinetic parameters: KM=0.088 mM for nicotinamide riboside (with ATP as cosubstrate) ; KM=0.068 mM for nicotinamide riboside (with GTP as cosubstrate) ; KM=0.27 mM for tiazofurin (with ATP as cosubstrate) ; KM=0.051 mM for nicotinic acid riboside (with ATP as cosubstrate) {ECO
Catalytic Activity: ATP + 1-(beta-D-ribofuranosyl)-nicotinamide = ADP + beta-nicotinamide D-ribonucleotide.
Catalytic Activity: ATP + beta-D-ribosylnicotinate = ADP + nicotinate beta-D-ribonucleotide.
Function: Catalyzes the phosphorylation of nicotinamide riboside (NR) and nicotinic acid riboside (NaR) to form nicotinamide mononucleotide (NMN) and nicotinic acid mononucleotide (NaMN). The enzyme also phosphorylates the antitumor drugs tiazofurin and 3- deazaguanosine.
Pathway: Cofactor biosynthesis; NAD(+) biosynthesis.
Similarity: Belongs to the uridine kinase family. NRK subfamily.
Subunit: Monomer.
KEGG pathways: Metabolic pathways; Nicotinate and nicotinamide metabolism
BioCyc pathways: salvage pathway III
GO function: ATP binding (IEA); metal ion binding (IEA)
GO process: athwayPNAD biosynthetic process (IEA)
GO component: Fribosylnicotinamide kinase activity (IEA)
Domains: P-loop containing nucleoside triphosphate hydrolase; Uridine kinase like

The entry described above is NMRK1, nicotinamide riboside kinase 1 (Homo sapiens).